Pathway figure: Regulation of HIF1A under normoxia and hypoxia conditions
Paper: MicroRNAs Associated with Von Hippel–Lindau Pathway in Renal Cell Carcinoma: A Comprehensive Review. Lisa-Maria Schanza, et al. Int J Mol Sci. 2017 Nov;18(11):2495. PMC5713461, F1

Caption: Regulation of HIF1α under normoxia and hypoxia conditions. Under normoxia conditions, the prolyl hydroxylase domain (PHD) hydroxylates HIF1α via molecular oxygen. Hydroxylated HIF1α becomes polyubiquitylated (Ub) for proteosomal degradation by binding the Von Hippel–Lindau protein (pVHL). Under hypoxic conditions, the activity of PHD is reduced. HIF1α is directly translocated to the nucleus where it binds HIF1β and CREB binding protein/p300 (CBP/p300) at the hypoxia response element (HRE) to act as transcription factor. If the VHL gene is mutated, it is not capable to bind HIF1α. HIF1α leads to the transcription of the target genes as described under hypoxia conditions.
